# cecropin family pdotein
KEGG ortholog K20696
Symbol: CEC

Pathways
- Toll and Imd signaling pathway (map04624)

Genes in model organisms
- Drosophila melanogaster (fruit fly): CecA1, CecA2, CecC, CecB
